Recon3D: Glycine, serine, alanine, and threonine metabolism
Organism: Homo sapiens
47 reactions and 29 genes.

1. Choline dehydrogenase (FAD acceptor), mitochondrial, EC 1.1.99.1
   Choline + FAD => Betaine aldehyde + FADH2  (mitochondria)
   Genes: CHDH

2. Betaine-aldehyde dehydrogenase, mitochondrial, EC 1.2.1.8
   Betaine aldehyde + H2O + NAD+ => Glycine betaine + 2 H+ + NADH  (mitochondria)

3. Dimethylglycine dehydrogenase, mitochondrial
   N,N-Dimethylglycine + FAD + H2O => FADH2 + Formaldehyde + Sarcosine  (mitochondria)
   Genes: DMGDH

4. Glycine hydroxymethyltransferase  reversible  mitochondrial, EC 2.1.2.1
   L-Serine + 5,6,7,8-Tetrahydrofolate <=> Glycine + H2O + 5,10-Methylenetetrahydrofolate  (mitochondria)
   Genes: SHMT2 or SHMT1

5. 5 aminolevulinate synthase, EC 2.3.1.37
   Glycine + H+ + Succinyl-CoA => 5-Amino-4-oxopentanoate + CO2 + CoA  (mitochondria)
   Genes: ALAS2 or GCAT or ALAS1 or ALAS1

6. Glycine cleavage complex  lipoylprotein   mitochondrial, EC 1.4.4.2
   Glycine + H+ + Lipoylprotein <=> S Aminomethyldihydrolipoylprotein + CO2  (mitochondria)
   Genes: AMT and DLD and GLDC and GCSH

7. Glycine cleavage complex  lipoylprotein  irreversible  mitochondrial, EC 2.1.2.10
   S Aminomethyldihydrolipoylprotein + 5,6,7,8-Tetrahydrofolate => Dihydrolipolprotein + 5,10-Methylenetetrahydrofolate + Ammonium  (mitochondria)
   Genes: AMT and DLD and GLDC and GCSH

8. Glycine cleavage complex  lipoylprotein   mitochondrial, EC 1.8.1.4
   Dihydrolipolprotein + NAD+ <=> H+ + Lipoylprotein + NADH  (mitochondria)
   Genes: AMT and DLD and GLDC and GCSH

9. Glycine N-Acyltransferase
   3-Methylbut-2-enoyl-CoA + Glycine <=> 3-methylcrotonoylglycine + CoA + H+  (mitochondria)
   Genes: GLYAT

10. Glycine N-Acyltransferase, EC 2.3.1.13
   Glycine + Isovaleryl-CoA <=> Isovalerylglycine + CoA + H+  (mitochondria)
   Genes: GLYAT

11. Glycine N-Acyltransferase
   Glycine + Isobutyryl-CoA <=> Isobutyrylglycine + CoA + H+  (mitochondria)
   Genes: GLYAT

12. Formation of Propionyl-Glycine
   Glycine + Propanoyl-CoA <=> CoA + H+ + Propionyl-Glycine  (mitochondria)
   Genes: GLYAT

13. Glycine N-Acyltransferase
   2-Methylbutanoyl-CoA + Glycine <=> 2-methylbutyrylglycine + CoA + H+  (mitochondria)
   Genes: GLYAT

14. Acetylation of Glycine
   Acetyl-CoA + Glycine => Acetyl-Glycine + CoA + H+  (mitochondria)

15. Formation of Tiglylglycine
   Trans-2-Methylbut-2-enoyl-CoA + Glycine <=> CoA + H+ + Tiglyl Glycine  (mitochondria)
   Genes: GLYAT

16. Glycine cleavage complex  lipoamide   mitochondrial, EC 1.4.4.2
   Glycine + H+ + Lipoamide <=> S aminomethyldihydrolipoamide + CO2  (mitochondria)
   Genes: AMT and DLD and GLDC and GCSH

17. Glycine cleavage system  lipoamide  irreversible  mitochondrial, EC 2.1.2.10
   S aminomethyldihydrolipoamide + 5,6,7,8-Tetrahydrofolate => Dihydrolipoamide + 5,10-Methylenetetrahydrofolate + Ammonium  (mitochondria)
   Genes: AMT and DLD and GLDC and GCSH

18. Glycine cleavage complex  lipoamide   mitochondrial, EC 1.8.1.4
   Dihydrolipoamide + NAD+ <=> H+ + Lipoamide + NADH  (mitochondria)
   Genes: AMT and DLD and GLDC and GCSH

19. Glycine C-acetyltransferase, EC 2.3.1.29, 2.3.1.37
   Acetyl-CoA + Glycine <=> L-2-Amino-3-oxobutanoate + CoA  (mitochondria)
   Genes: GCAT

20. L-2-amino-3-oxobutanoate decarboxylation, mitochondrial  (spontaneous), EC 1.1.1.381
   L-2-Amino-3-oxobutanoate + H+ => Aminoacetone + CO2  (mitochondria)

21. Phosphoglycerate dehydrogenase, EC 1.1.1.95
   3-Phospho-D-glycerate + NAD+ => 3-Phosphohydroxypyruvate + H+ + NADH  (cytosol)
   Genes: PHGDH

22. Phosphoserine transaminase, EC 2.6.1.52
   3-Phosphohydroxypyruvate + L-Glutamate => 2-Oxoglutarate + O-Phospho-L-serine  (cytosol)
   Genes: PSAT1 or PSAT1

23. Phosphoserine phosphatase (L-serine), EC 3.1.3.3
   H2O + O-Phospho-L-serine => Phosphate + L-Serine  (cytosol)
   Genes: PSPHP1 or PSPH

24. Serine-pyruvate aminotransferase, EC 2.6.1.51
   Pyruvate + L-Serine => L-Alanine + Hydroxypyruvate  (cytosol)
   Genes: AGXT

25. Glycine hydroxymethyltransferase, reversible, EC 2.1.2.1
   L-Serine + 5,6,7,8-Tetrahydrofolate <=> Glycine + H2O + 5,10-Methylenetetrahydrofolate  (cytosol)
   Genes: SHMT1 or SHMT1

26. Glycine N-methyltransferase, EC 2.1.1.156, 2.1.1.162, 2.1.1.20
   S-Adenosyl-L-methionine + Glycine => S-Adenosyl-L-homocysteine + H+ + Sarcosine  (cytosol)
   Genes: GNMT

27. N, N-Dimethylglycine:Electron-Transfer Flavoprotein Oxidoreductase (Demethylating)
   Formaldehyde + H+ + NADPH + Sarcosine <=> N,N-Dimethylglycine + H2O + NADP+  (cytosol)
   Genes: PDPR or DMGDH

28. Formation of Suberyl-Glycine
   Glycine + Suberyl-CoA; octadioyl-CoA => CoA + H+ + Suberyl-Glycine  (cytosol)
   Genes: GLYAT

29. Formation of Hexanoyl-Glycine
   Glycine + Hexanoyl-CoA (n-C6:0CoA) => CoA + H+ + Hexanoyl-Glycine  (cytosol)
   Genes: GLYAT

30. L-Serine hydro-lyase, EC 4.3.1.17
   L-Serine => 2-Aminoacrylate + H2O  (cytosol)
   Genes: SDS

31. 2-Aminoacrylate hydrolysis, EC 4.3.1.17
   2-Aminoacrylate + H2O => Ammonium + Pyruvate  (cytosol)
   Genes: SDS

32. Choline dehydrogenase, EC 1.1.1.1
   Choline + NAD+ => Betaine aldehyde + H+ + NADH  (cytosol)
   Genes: CHDH

33. Betaine-aldehyde dehydrogenase, EC 1.2.1.8
   Betaine aldehyde + H2O + NAD+ <=> Glycine betaine + 2 H+ + NADH  (cytosol)
   Genes: ALDH7A1

34. Betaine-homocysteine S-methyltransferase, EC 2.1.1.5
   Glycine betaine + L-Homocysteine => N,N-Dimethylglycine + L-Methionine  (cytosol)
   Genes: BHMT2 or BHMT

35. Betaine-aldehyde dehydrogenase, EC 1.2.1.8
   Betaine aldehyde + H2O + NADP+ <=> Glycine betaine + 2 H+ + NADPH  (cytosol)
   Genes: ALDH7A1

36. Glycolate oxidase, EC 1.1.3.15
   Glycolate + O2 => Glyoxylate + Hydrogen peroxide  (cytosol)
   Genes: HAO1 or HAO2

37. Homoserine kinase, EC 2.7.1.39
   ATP + L-Homoserine => ADP + H+ + O-Phospho-L-homoserine  (cytosol)

38. Threonine synthase, EC 4.2.3.1
   H2O + O-Phospho-L-homoserine => Phosphate + L-Threonine  (cytosol)
   Genes: THNSL1

39. L-threonine deaminase, EC 4.3.1.19
   L-Threonine => 2-Oxobutanoate + Ammonium  (cytosol)
   Genes: SDS or SDSL

40. 2-Oxobutanoate dehydrogenase, cytosolic
   2-Oxobutanoate + CoA + NAD+ => CO2 + NADH + Propanoyl-CoA  (cytosol)

41. Threonine aldolase, EC 4.1.2.5, 4.1.2.48
   L-Threonine => Acetaldehyde + Glycine  (cytosol)

42. Aminoacetone:oxygen oxidoreductase(deaminating)(flavin-containing), EC 1.4.3.4, 1.4.3.21, 1.4.3.6
   Aminoacetone + H2O + O2 => Hydrogen peroxide + Methylglyoxal + Ammonium  (cytosol)
   Genes: AOC3

43. Acetylation of Threonine
   Acetyl-CoA + L-Threonine => Acetyl-Threonine + CoA + H+  (mitochondria)

44. Acetylation of Homoserine
   Acetyl-CoA + L-Homoserine => Acetylhomoserine + CoA + H+  (mitochondria)

45. Sarcosine oxidase, peroxisomal, EC 1.5.3.1
   H2O + O2 + Sarcosine => Formaldehyde + Glycine + Hydrogen peroxide  (peroxisome/glyoxysome)
   Genes: PIPOX

46. Glycine oxidase, perixosomal, EC 1.4.3.19, 1.4.3.3
   Glycine + H2O + O2 => Glyoxylate + Hydrogen peroxide + Ammonium  (peroxisome/glyoxysome)

47. Serine-pyruvate aminotransferase (irreversible), peroxisomal, EC 2.6.1.51
   Pyruvate + L-Serine => L-Alanine + Hydroxypyruvate  (peroxisome/glyoxysome)
   Genes: AGXT

Genes: SDS, ALAS2, GCAT, ALAS1, BHMT2, BHMT, CHDH, DMGDH, AMT, DLD, GLDC, GCSH, SHMT2, SHMT1, GNMT, PHGDH, AGXT, ALDH7A1, GLYAT, THNSL1, SDSL, PDPR, HAO1, HAO2, AOC3, PSAT1, PSPHP1, PSPH, PIPOX